# citrate CoA-transferase
EC 2.8.3.10
Class: Transferases > Transferring sulfur-containing groups > CoA-transferases
Systematic name: acetyl-CoA:citrate CoA-transferase

Reaction:
acetyl-CoA + citrate = acetate + (3S)-citryl-CoA

Reactions in KEGG:
Acetyl-CoA + Citrate <=> Acetate + (3S)-Citryl-CoA (R01323)

Substrates:
acetyl-CoA; citrate

Products:
acetate; (3S)-citryl-CoA

Comment:
The enzyme is a component of EC 4.1.3.6 [citrate (pro-3S)-lyase]. Also catalyses the transfer of thioacyl carrier protein from its acetyl thioester to citrate.

Orthologs:
citrate lyase subunit alpha / citrate CoA-transferase (citF, K01643): E. coli citF

History:
EC 2.8.3.10 created 1984

References:
Dimroth P et al. Characterization of the isolated transferase subunit of citrate lyase as a CoA-Transferase. Evidence against a covalent enzyme-substrate intermediate. Eur J Biochem 80:479-88 (1977) PMID:336371
